NCAM1
Organism: Homo sapiens
Protein name: Neural cell adhesion molecule 1

Receptors in cell-cell communication lists:
FGFR1 (Fibroblast growth factor receptor 1): listed by Baccin 2019 (via LIANA), CellChatDB (via LIANA), CellChatDB v2, CellPhoneDB (via LIANA), CellPhoneDB v5, CellTalkDB, Cellinker (via LIANA), ConnectomeDB2025, EMBRACE (via LIANA), ICELLNET v2, LIANA consensus, LRdb, NicheNet v1, NicheNet v2, OmniPath ligrecextra, Ramilowski 2015, connectomeDB2020, iTALK; NCAM signalling; cell-cell contact; Signaling by Fibroblast growth factor; ligand-receptor; Growth factor: FGF family; plasma membrane ligand; literature supported; predicted; stimulation; PMID 12791257, 18593816, 12121226
ROBO1 (Roundabout homolog 1): listed by Baccin 2019 (via LIANA), CellTalkDB, Cellinker (via LIANA), ConnectomeDB2025, EMBRACE (via LIANA), HPMR (via LIANA), LIANA consensus, LRdb, NicheNet v1, NicheNet v2, OmniPath ligrecextra, Ramilowski 2015, Raredon 2019, connectomeDB2020, iTALK; plasma membrane ligand; literature supported; stimulation; Cell-cell adhesion; PMID 16226035
ROBO3 (Roundabout homolog 3): listed by Baccin 2019 (via LIANA), Cellinker (via LIANA), ConnectomeDB2025, EMBRACE (via LIANA), HPMR (via LIANA), LIANA consensus, LRdb, NicheNet v1, NicheNet v2, OmniPath ligrecextra, Ramilowski 2015, connectomeDB2020, iTALK; plasma membrane ligand; literature supported; stimulation; PMID 16226035
FGFR2 (Fibroblast growth factor receptor 2): listed by Baccin 2019 (via LIANA), CellTalkDB, ConnectomeDB2025, EMBRACE (via LIANA), LIANA consensus, LRdb, NicheNet v1, NicheNet v2, OmniPath ligrecextra, Ramilowski 2015, iTALK; putative; predicted; PMID 12121226
GFRA1 (GDNF family receptor alpha-1): listed by CellTalkDB, Cellinker (via LIANA), EMBRACE (via LIANA), LIANA consensus, LRdb, NicheNet v1, NicheNet v2, OmniPath ligrecextra, Ramilowski 2015, connectomeDB2020, iTALK; plasma membrane ligand; literature supported; predicted; PMID 12837245
CACNA1C (Voltage-dependent L-type calcium channel subunit alpha-1C): listed by CellTalkDB, EMBRACE (via LIANA), LIANA consensus, LRdb, NicheNet v2, OmniPath ligrecextra, Ramilowski 2015, iTALK; putative; PMID 32196115
PTPRA (Receptor-type tyrosine-protein phosphatase alpha): listed by CellTalkDB, EMBRACE (via LIANA), LIANA consensus, LRdb, OmniPath ligrecextra, Ramilowski 2015, iTALK; putative; PMID 32196115
L1CAM (Neural cell adhesion molecule L1): listed by Baccin 2019 (via LIANA), CellChatDB (via LIANA), CellChatDB v2, NicheNet v1, OmniPath ligrecextra; NCAM signalling; cell-cell contact; KEGG: hsa04514; predicted; PMID 10611478, 8509458
NCAM1 (Neural cell adhesion molecule 1): listed by CellChatDB v2, ConnectomeDB2025, NicheNet v1, NicheNet v2; NCAM signalling; cell-cell contact; KEGG: hsa04514; PMID 15118102, 16510522
NCAM2 (Neural cell adhesion molecule 2): listed by CellChatDB (via LIANA), CellChatDB v2, LIANA consensus, OmniPath ligrecextra; NCAM signalling; cell-cell contact; KEGG: hsa04514
PTPRZ1 (Receptor-type tyrosine-protein phosphatase zeta): listed by Baccin 2019 (via LIANA), LIANA consensus, NicheNet v2, connectomeDB2020; plasma membrane ligand; PMID 9117260
CNTN1 (Contactin-1): listed by Cellinker (via LIANA), ConnectomeDB2025, NicheNet v2; inferred from the human pair; PMID 12139915
CLEC14A (C-type lectin domain family 14 member A): listed by Cellinker (via LIANA), NicheNet v2
CLEC2L (C-type lectin domain family 2 member L): listed by Cellinker (via LIANA), NicheNet v2
CNTN2 (Contactin-2): listed by ConnectomeDB2025, NicheNet v1; inferred from the human pair; predicted; PMID 12139915, 8663515
ISLR2 (Immunoglobulin superfamily containing leucine-rich repeat protein 2): listed by Cellinker (via LIANA), NicheNet v2
PTPRS (Receptor-type tyrosine-protein phosphatase S): listed by Cellinker (via LIANA), NicheNet v2
AGRN (Agrin): listed by CellPhoneDB v5; Signaling by Leucine-Rich Repeat Transmembrane Neuronal Protein; ligand-receptor
EGFR (Epidermal growth factor receptor): listed by NicheNet v1; predicted
NPTN (Neuroplastin): listed by NicheNet v2
NTRK1 (High affinity nerve growth factor receptor): listed by NicheNet v1; predicted
SIGLEC11 (Sialic acid-binding Ig-like lectin 11): listed by ConnectomeDB2025; PMID 20203208